microRNA: hsa-miR-4635
Species: Homo sapiens
Database: miRTarBase
Content: experimentally tested microRNA to target interactions; genes are those of the organism named

Weak evidence from HITS-CLIP, PMID 19536157 (9):
- BFAR (bifunctional apoptosis regulator)
- A1CF (APOBEC1 complementation factor)
- DGKI (diacylglycerol kinase iota)
- ZBTB8A (zinc finger and BTB domain containing 8A)
- NFATC2IP (nuclear factor of activated T cells 2 interacting protein)
- CBLB (Cbl proto-oncogene B)
- DLGAP2 (DLG associated protein 2)
- SPDYE1 (speedy/RINGO cell cycle regulator family member E1)
- ANK1 (ankyrin 1)

Weak evidence from HITS-CLIP, PMID 23313552 (17):
- CACUL1 (CDK2 associated cullin domain 1)
- CBFA2T3 (CBFA2/RUNX1 partner transcriptional co-repressor 3)
- CBX2 (chromobox 2)
- CORO7 (coronin 7)
- CRCP (CGRP receptor component)
- DIPK2B (divergent protein kinase domain 2B)
- FKBP14 (FKBP prolyl isomerase 14)
- FLYWCH2 (FLYWCH family member 2)
- KBTBD6 (kelch repeat and BTB domain containing 6)
- KLHL7 (kelch like family member 7)
- MEAF6 (MYST/Esa1 associated factor 6)
- RBM23 (RNA binding motif protein 23)
- SLC43A3 (solute carrier family 43 member 3)
- SLCO3A1 (solute carrier organic anion transporter family member 3A1)
- SUSD1 (sushi domain containing 1)
- TYRO3 (TYRO3 protein tyrosine kinase)
- ZNF566 (zinc finger protein 566)

Weak evidence from HITS-CLIP, PMID 23706177 (1):
- DUSP19 (dual specificity phosphatase 19)

Weak evidence from HITS-CLIP, PMID 23824327 (70):
TIMM8A, AGO3, PDLIM3, RTN2, ANP32E, TIRAP, FLVCR1, GAN, KCNN3, ATP6V1G3, HES2, NCR3LG1, LZIC, ABCC12, LPXN, PLSCR1, FBLIM1, ZNF517, FOXP4, IDE, ATCAY, CYB5D1, RBBP4, AP1M1, NSD3,
TERF2, CREG2, CLMP, ANKRD36, LIMD1, TPM3, FAM43B, SEC63, CACNB2, ZNF225, MPPE1, KCNJ13, PARG, EMP2, TMEM33, ZNF106, RALY, LACTB, PDE6A, NUBPL, TRIM72, MBL2, MAPKAPK5, FAM221B, TRIP11,
ZNF568, EIF2A, TIMM50, TPPP, CCDC149, FXN, RTL10, SEC24D, TMOD2, ZNF101, IVD, C15orf40, ZNF619, MIOX, OPA3, C2orf68, GPR156, ZNF724, GABPB1, HARBI1

Weak evidence from HITS-CLIP, PMID 27418678 (3):
SSTR2, RPL14, SPTLC2

Weak evidence from PAR-CLIP, PMID 20371350 (2):
DYNLL2, MDM2

Weak evidence from PAR-CLIP, PMID 21572407 (5):
DR1, PITPNC1, STAM, TMEM138, TNFRSF21

Weak evidence from PAR-CLIP, PMID 22012620 (10):
RELCH, INIP, ALX1, HAL, NKIRAS2, CALN1, OTULINL, CLDN11, ERBIN, SMURF2

Weak evidence from PAR-CLIP, PMID 22100165 (180):
ABCG2, ABHD15, ADAMTS5, ADH5, AGPS, AKAP11, AMER2, ARHGEF28, ARL4D, ATOX1, ATXN7, B4GALT7, BCL2L14, BOLL, BRCC3, BRMS1L, C8A, CACNG8, CANX, CAPZA1, CBX5, CC2D1B, CCDC80, CD200R1, CDC73,
CDKL2, CDX1, CERKL, CITED2, CLCN3, CLCN6, CLOCK, CRACD, CREBBP, CSTF2, CUL3, CWC27, CXXC4, CYP20A1, DNAJC10, ECE1, EFCAB6, EHD3, ELAVL4, ENDOU, EPC2, EPOP, F2RL2, FAXC, FEM1C,
FER, FERRY3, FNBP1, FPGT, GLO1, GM2A, GPR107, HACD4, HAT1, HAX1, HDX, HELZ, HEY2, HHLA2, HINT1, HMGCLL1, HS3ST1, IFNK, IL1RAP, IL7, KIF1B, KIF1C, KLF17, KLHL20, LHFPL3,
LIFR, LIPC, LLPH, LRRC1, MACIR, MAP3K7, MAPK9, MCTS1, MRPS5, MSH3, MSH6, MTNAP1, MYEF2, NAXD, NCALD, NCOA4, NDNF, NEK7, NHLH2, OAS2, ONECUT1, PARP3, PCDH9, PCDHA6, PCDHB16,
PFN4, PHEX, PHF14, PLCB3, PLCG1, PLET1, PLXDC2, POFUT3, POLR1B, PRKAA2, PSG11, PSG3, RAB11FIP2, RABGEF1, RASA2, RCC2, RCOR1, RCOR3, RGS5, RMND5A, RNF152, RORA, RPP14, RPS6KA5, RREB1,
RSF1, S1PR2, SAMD12, SELENOF, SEMA4G, SERAC1, SETD9, SH3GLB1, SLC35E2A, SLC45A4, SLC71A3P, SLFN5, SMIM19, STARD5, STK17A, STRIP2, SULF2, SYNM, TBC1D8, TBC1D8B, TLCD5, TM6SF1, TMC5, TMCC3, TMEM106B,
TMEM167B, TMEM215, TMEM70, TMEM9B, TMPRSS4, TNFAIP3, TNRC6C, TRIM66, TRIP13, TRIQK, TRNT1, TSC22D2, TSR1, UBE2D3, UBN2, UPF1, WDR26, WNT5A, WWTR1, ZC3H12C, ZDHHC2, ZFAND4, ZFP3, ZKSCAN5, ZNF264,
ZNF510, ZNF548, ZNF654, ZNF704, ZSCAN21

Weak evidence from PAR-CLIP, PMID 22291592 (17):
KLHL3, RGS17, CDH7, PRELID2, CBLL2, PRDM15, RNF213, KLHL11, OXGR1, BTG1, MTR, XBP1P1, COQ10B, JRKL, TMED7, PIK3C3, CCR6

Weak evidence from PAR-CLIP, PMID 23446348 (9):
- YWHAQ (tyrosine 3-monooxygenase/tryptophan 5-monooxygenase activation protein theta)
- CPEB4 (cytoplasmic polyadenylation element binding protein 4)
- ZNF12 (zinc finger protein 12)
- RAP2A (RAP2A, member of RAS oncogene family)
- ZNF8 (zinc finger protein 8)
- MRPS16 (mitochondrial ribosomal protein S16)
- YIPF4 (Yip1 domain family member 4)
- FYRD1 (FYRN and FYRC domains INO80 complex interactor 1)
- PTAFR (platelet activating factor receptor)

Weak evidence from PAR-CLIP, PMID 23592263 (6):
CSTF1, DYRK3, ERH, GUF1, NKD2, PTCD3

Weak evidence from PAR-CLIP, PMID 24398324 (1):
FNDC3A

Weak evidence from PAR-CLIP, PMID 26701625 (1):
NUGGC

Weak evidence from PAR-CLIP, PMID 27292025 (4):
ASAP1, C3, CARD8, HCCS
